Automatic matches of the figure's words to Homo sapiens gene names (unchecked): ELN, ADAMTS2, RENBP

Caption: Analysis of the interconnection between AKAP12 and the merged networks of related joint diseases and functions. The 434 differentially expressed genes identified in normal and rheumatoid arthritis (RA) osteoblasts were analyzed by the IPA to be categorized into 25 networks. Diseases and functions related to joint destruction in RA microenvironment, including inflammation of joint, chemotaxis, damage of connective tissue, migration of connective tissue cells, proliferation of osteoblasts, and neovascularization were selected to identify related genes. AKAP12, one of the genes involved in chemotaxis, was connected to HGF and ARRB1, molecules involved in damage of connective tissue and neovascularization. In addition, the overlay canonical pathway analysis indicated AKAP12, MAP3K1, VASP, PTK2B, TGFB2, ITPR3, and NFATC1 (marked in light blue) to be involved in the protein kinase A signaling, and participated in various indicated networks.
Paper: Deduction of Novel Genes Potentially Involved in Osteoblasts of Rheumatoid Arthritis Using Next-Generation Sequencing and Bioinformatic Approaches. Yi-Jen Chen, et al. Int J Mol Sci. 2017 Nov;18(11):2396. PMC5713364, F7
Pathway figure: Analysis of the interconnection between AKAP12 and the merged networks of related joint diseases and functions
